Pathway figure: Genetically encoded biosensors illuminate the GPCR signaling organization inside cells
Paper: Chemical biology approaches to resolve the subcellular GPCR signaling landscape. Andreas Bock, et al. Nat Chem Biol. 2025 Aug;21(8). PMC12240866, F1

Caption: GPCR signaling is organized in subcellular compartments as exemplified based on the βAR signaling pathway. FRET-based biosensors have been pivotal in defining the spatial aspects of GPCR signaling. cAMP nanorulers are targeted FRET-based biosensors that allow to record cAMP gradients at defined nanometer distances from a target protein. Fluorescent nanobody (Nb) and miniG (mG) protein biosensors have been key for detecting active GPCRs at distinct subcellular sites. Conventional and enhanced bystander BRET has proven useful in detecting GPCR signaling at distinct organelles. The ONE-GO biosensors are BRET-based reporters in which the modified Ga subunit needs to be expressed only in trace amounts, minimally interfering with endogenous signaling. ATP: adenosine triphosphate; AC: adenylyl cyclase; GDP: guanosine diphosphate; GTP: guanosine triphosphate; AKAP: A-kinase anchoring protein; PKA: protein kinase A (with regulatory (R) and catalytic (C) subunits); PDE: phosphodiesterase; YFP: yellow fluorescent protein; CFP: cyan fluorescent protein; EPAC: exchange protein directly activated by cAMP; Nb-FP: fluorescent protein-tagged nanobody; Rluc: Renilla luciferase; FP: fluorescent protein (can be GFP (e.g. as acceptor for conventional bystander BRET) or rGFP (for ebBRET); Nluc: nano luciferase
